Reactions and enzymes of one metabolic pathway
- adenosine deaminase (EC 3.5.4.4) [Homo sapiens ADA2, ADA, LACC1; Mus musculus Ada, Lacc1; Escherichia coli K-12 add, pgeF]: adenosine + H2O = inosine + NH3
   note: natural substrates
   ids: KEGG R01560; MetaCyc ADENODEAMIN-RXN; SABIO-RK 134; BRENDA BR22741
- purine-nucleoside phosphorylase (EC 2.4.2.1) [Homo sapiens LACC1, PNP; Mus musculus Lacc1, Pnp; Saccharomyces cerevisiae S288C PNP1; Escherichia coli K-12 deoD, pgeF, ppnP, xapA; Bacillus subtilis subsp. subtilis str. 168 deoD, pgeF, punA]; S-methyl-5'-thioadenosine phosphorylase (EC 2.4.2.28) [Homo sapiens LACC1, MTAP; Mus musculus Lacc1, Mtap; Saccharomyces cerevisiae S288C MEU1; Escherichia coli K-12 pgeF]; S-methyl-5'-thioinosine phosphorylase (EC 2.4.2.44): adenosine + phosphate = adenine + alpha-D-ribose 1-phosphate
   note: natural substrates
   ids: KEGG R01561; MetaCyc ADENPHOSPHOR-RXN; SABIO-RK 133; BRENDA BS323170
- purine-nucleoside phosphorylase (EC 2.4.2.1) [Homo sapiens LACC1, PNP; Mus musculus Lacc1, Pnp; Saccharomyces cerevisiae S288C PNP1; Escherichia coli K-12 deoD, pgeF, ppnP, xapA; Bacillus subtilis subsp. subtilis str. 168 deoD, pgeF, punA]; guanosine phosphorylase (EC 2.4.2.15); S-methyl-5'-thioadenosine phosphorylase (EC 2.4.2.28) [Homo sapiens LACC1, MTAP; Mus musculus Lacc1, Mtap; Saccharomyces cerevisiae S288C MEU1; Escherichia coli K-12 pgeF]: guanosine + phosphate = guanine + alpha-D-ribose 1-phosphate
   note: This is a specific case of the non-specific reaction catalyzed by purine-nucleoside phosphorylase |FRAME:PNP-RXN|.  Even though a different EC reaction (EC 2.4.2.15) describes this specific reaction, the E. coli enzyme has been associated with this reaction, since EC 2.4.2.15 was defined for a much more specific rabbit bone marrow enzyme |CITS: [14008731]|.   ; natural substrates
   ids: KEGG R02147; MetaCyc RXN0-5199; SABIO-RK 187; BRENDA BR44271
- purine-nucleoside phosphorylase (EC 2.4.2.1) [Homo sapiens LACC1, PNP; Mus musculus Lacc1, Pnp; Saccharomyces cerevisiae S288C PNP1; Escherichia coli K-12 deoD, pgeF, ppnP, xapA; Bacillus subtilis subsp. subtilis str. 168 deoD, pgeF, punA]: xanthosine + phosphate = alpha-D-ribose 1-phosphate + xanthine
   note: natural substrates
   ids: KEGG R02297; MetaCyc XANTHOSINEPHOSPHORY-RXN; BRENDA BS323174
- purine-nucleoside phosphorylase (EC 2.4.2.1) [Homo sapiens LACC1, PNP; Mus musculus Lacc1, Pnp; Saccharomyces cerevisiae S288C PNP1; Escherichia coli K-12 deoD, pgeF, ppnP, xapA; Bacillus subtilis subsp. subtilis str. 168 deoD, pgeF, punA]; guanosine phosphorylase (EC 2.4.2.15); S-methyl-5'-thioadenosine phosphorylase (EC 2.4.2.28) [Homo sapiens LACC1, MTAP; Mus musculus Lacc1, Mtap; Saccharomyces cerevisiae S288C MEU1; Escherichia coli K-12 pgeF]; uridine phosphorylase (EC 2.4.2.3) [Homo sapiens UPP1, UPP2; Mus musculus Upp1, Upp2; Escherichia coli K-12 udp]; S-methyl-5'-thioinosine phosphorylase (EC 2.4.2.44): inosine + phosphate = hypoxanthine + alpha-D-ribose 1-phosphate
   note: natural substrates
   ids: KEGG R01863; MetaCyc INOPHOSPHOR-RXN; SABIO-RK 125; BRENDA BS323149
- phosphoglucomutase (alpha-D-glucose-1,6-bisphosphate-dependent) (EC 5.4.2.2) [Homo sapiens PGM1, PGM2; Mus musculus Pgm1, Pgm2; Saccharomyces cerevisiae S288C PGM1, PGM2; Escherichia coli K-12 pgm; Arabidopsis thaliana At1g23190, At1g70730, PGMP; Bacillus subtilis subsp. subtilis str. 168 pgcA]; phosphopentomutase (EC 5.4.2.7) [Homo sapiens PGM2; Mus musculus Pgm2; Saccharomyces cerevisiae S288C PRM15; Escherichia coli K-12 deoB; Bacillus subtilis subsp. subtilis str. 168 drm]: alpha-D-ribose 1-phosphate = D-ribose 5-phosphate
   note: intermediate (see [CPD:C01151]); natural substrates
   ids: KEGG R01057; MetaCyc PPENTOMUT-RXN; SABIO-RK 13454; BRENDA BR23
Gene names in square brackets are Swiss-Prot proteins with that EC number.

Pathway: purine ribonucleosides degradation (MetaCyc pathway; reactions matched in BKMS-react)